Pathway figure: BR signaling pathway in rice
Paper: Harnessing brassinosteroid signaling in rice: from molecular pathways to environmentally adaptive breeding. Shuai Li, et al. Front Plant Sci. 2026 Feb 25;17(NA). PMC12976023, F1

Caption: Overview of the BR signaling pathway in rice. Under BR-deficient conditions (left), the plasma membrane-localized receptor BRI1 remains inactive, preventing activation of BSKs and PPKL2 and leaving GSKs uninhibited. At the same time, TUD1-mediated ubiquitination of GSK2 is suppressed, enhancing its stability. The stabilized, active GSKs phosphorylate multiple BR-responsive transcription factors, including BZR1, reducing their stability and activity and thereby repressing BR signaling. Conversely, under BR-sufficient conditions (right), activation of the BRI1-SERK1 receptor complex leads to phosphorylation of BSKs, inhibition of PPKL1, and activation of PPKL2, promoting GSK inactivation. Simultaneously, TUD1 ubiquitinates GSK2, decreasing its stability. As a result, BR-responsive transcription factors are stabilized, accumulate in the nucleus, and enhance BR signal transduction. Arrows indicate activation or promotion, blunt-ended lines indicate inhibition, dashed arrows denote indirect or multi-step regulation, and “+p” or “+Ub” represent phosphorylation or ubiquitination, respectively
